amidophosphoribosyl transferase (Amidophosphoribosyltransferase, purF, UniProt P0AG16)

Organism: Escherichia coli K-12
Cofactors: Magnesium
EC: 2.4.2.14
Copies in the complex: 4

Function:
Catalyzes the formation of phosphoribosylamine from phosphoribosylpyrophosphate (PRPP) and glutamine. Can also use NH(3) in place of glutamine.

Reactions catalysed:
Phosphoribosyl pyrophosphate + Water + L-Glutamine => 5-Phosphoribosylamine + L-Glutamic acid + Pyrophosphate

Reactions it takes part in:
amidophosphoribosyltransferase => amidophosphoribosyl transferase